# gliotoxin/aspirochlorine biosynthesis O-methyltransferase
KEGG ortholog K23323
Symbol: GLIM, ACLM_U
EC: 2.1.1.-

## Functional classification
- KEGG Orthology (KO) > Not Included in Pathway or Brite > Unclassified: metabolism > Enzymes with EC numbers

## References
- Gardiner DM and Howlett BJ. Bioinformatic and expression analysis of the putative gliotoxin biosynthetic gene cluster of Aspergillus fumigatus. FEMS Microbiol Lett 248:241-8 (2005) PMID:15979823
- Chankhamjon P et al. Biosynthesis of the halogenated mycotoxin aspirochlorine in koji mold involves a cryptic amino acid conversion. Angew Chem Int Ed Engl 53:13409-13 (2014) PMID:25302411
